chlorophyll a2 biosynthesis

Organisms with evidence: Prochlorococcus marinus subsp. marinus str. CCMP1375
Source: MetaCyc

Identifier: PWY-8126
Synonyms: chlorophyll a2 biosynthesis,3,8-divinyl chlorophyll a biosynthesis
Pathway class: Chlorophyll a Biosynthesis
Expected taxonomic range: Prochlorococcus

Reaction steps:
1. 3,8-divinyl chlorophyllide a + phytyl diphosphate + H+ <=> 3,8-divinyl chlorophyll a + diphosphate (EC 2.5.1.62; RXN-21286)
   enzyme: chlorophyll a2 synthase [Prochlorococcus marinus subsp. marinus str. CCMP1375], encoded by chlG (Q7VDF3); located in membrane

Genes (1): chlG
